MRPL19 (Homo sapiens): relations recorded in Comparative Toxicogenomics Database
This database curates links between chemicals and genes. Its gene-to-gene pairs are inferred by rule, often only because both genes are linked to the same chemical, so the cited papers may not show a direct effect.

MRPL19 has its expression controlled by FGF2 [PMID 37664457]; INS [PMID 28628672].
MRPL19 has its state changed by AQP7 [PMID 11972053, 32406909]; AQP9 [PMID 11972053, 19341753, 32406909]; AS3MT [PMID 28537708, 32406909]; CTSL [PMID 23968587, 32406909]; GSTO1 [PMID 16930657, 32406909]; PNP [PMID 12928150, 19248796, 32406909]; SLCO1B1 [PMID 16479312, 32406909].
MRPL19 is affected by 2,3,7,8-tetrachlorodibenzodioxine [PMID 20106945, 21354282]; 2-hydroxyethyl methacrylate [PMID 30497689]; 3-isobutyl-1-methyl-7H-xanthine [PMID 28628672]; Bisphenol B [PMID 34186270]; N(alpha)-methyl-L-tryptophan [PMID 31054353]; acrylamide [PMID 28959563, 32763439]; aristolochic acid A [PMID 33212167]; arsenite(3-) [PMID 32406909]; atrazine [PMID 22378314]; benzo[a]pyrene [PMID 27901495, 33278487]; bisphenol F [PMID 28628672, 34186270]; bortezomib [PMID 20977926]; copper(II) sulfate [PMID 19549813]; deguelin [PMID 33512557]; dexamethasone [PMID 28628672]; ethyl methanesulfonate [PMID 23649840]; formaldehyde [PMID 23649840]; gallic acid [PMID 34408198]; hydrogen peroxide [PMID 18951874]; indometacin [PMID 28628672]; ivermectin [PMID 32959892]; lipopolysaccharide [PMID 31059760]; methyl methanesulfonate [PMID 23649840]; methylmercury chloride [PMID 20864626, 28001369]; paracetamol [PMID 25704631, 29067470, 31059760, 33387578].
MRPL19 is affected by picoxystrobin [PMID 33512557]; pyrimidifen [PMID 33512557]; ribonucleotide; rotenone [PMID 32937126, 33512557]; urethane [PMID 28818685].
MRPL19 is in a complex with G3BP1.